Organism: Homo sapiens

Complexes listed under this subunit:
- [this subunit] x2 [PDB; PDB:6tvm, PDB:5n88, PDB:5oym]

Subunit: PSIP1